Phloretin
KEGG compound C00774
Also called: 3-(4-Hydroxyphenyl)-1-(2,4,6-trihydroxyphenyl)propan-1-one

Properties:
* Formula: C15H14O5
* Exact mass: 274.0841
* Mol weight: 274.27

Reactions:
* Phloretin + H2O <=> Phloretate + Phloroglucinol (R02901, EC 3.7.1.4)
* UDP-glucose + Phloretin <=> UDP + Phlorizin (R12088, EC 2.4.1.357)
* Dihydro-4-coumaroyl-CoA + 3 Malonyl-CoA <=> Phloretin + 4 CoA + 3 CO2 (R12117, EC 2.3.1.74)
* Naringenin + NADH + H+ <=> Phloretin + NAD+ (R13073)

Pathways:
* Flavonoid biosynthesis (map00941)
* Degradation of flavonoids (map00946)
* Metabolic pathways (map01100)
* Biosynthesis of secondary metabolites (map01110)

Modules:
* Flavone degradation, luteolin/apigenin => DHCA/phloretate (M00967)

Classification:
* Lipids > PK  Polyketides > PK12 Flavonoids > PK1212 Chalcones and dihydrochalcones
* Phytochemical compounds > Flavonoids > Flavonoids > Dihydrochalcones

Cross-references:
* CAS: 60-82-2
* PubChem: 4036
* ChEBI: 17276
* LIPIDMAPS: LMPK12120525
* KNApSAcK: C00007936
* PDB-CCD: G50[PDBj]
* NIKKAJI: J4.808I
